ZPBP2: innate immunity interactions
Curated in InnateDB. Organism: Homo sapiens.

ZPBP2 interacts with CRELD2 (physical association). anti tag coimmunoprecipitation, epithelial cell, embryonic kidney cell line, PMID 26186194
ZPBP2 interacts with FRAS1 (physical association). anti tag coimmunoprecipitation, epithelial cell, embryonic kidney cell line, PMID 26186194
ZPBP2 interacts with LRP11 (physical association). anti tag coimmunoprecipitation, epithelial cell, embryonic kidney cell line, PMID 26186194
ZPBP2 interacts with NPTX1 (physical association). anti tag coimmunoprecipitation, epithelial cell, embryonic kidney cell line, PMID 26186194
ZPBP2 interacts with OS9 (physical association). anti tag coimmunoprecipitation, epithelial cell, embryonic kidney cell line, PMID 26186194
ZPBP2 interacts with PDF (physical association). anti tag coimmunoprecipitation, epithelial cell, embryonic kidney cell line, PMID 26186194
ZPBP2 interacts with PPP1R1A (physical association). anti tag coimmunoprecipitation, epithelial cell, embryonic kidney cell line, PMID 26186194
ZPBP2 interacts with PROS1 (physical association). anti tag coimmunoprecipitation, epithelial cell, embryonic kidney cell line, PMID 26186194
ZPBP2 interacts with TUBB8 (physical association). anti tag coimmunoprecipitation, epithelial cell, embryonic kidney cell line, PMID 26186194
ZPBP2 interacts with ZNF146 (physical association). anti tag coimmunoprecipitation, epithelial cell, embryonic kidney cell line, PMID 26186194